TP53-centered protein–protein interaction network identified based on the Level 2 gene set using Ingenuity Pathway Analysis
Integrative exploration of genomic profiles for triple negative breast cancer identifies potential drug targets. Xiaosheng Wang, et al. Medicine (Baltimore). 2016 Jul;95(30):e4321. PMC5265847, F3

Text mining of the figure suggests these Homo sapiens genes: RGS13, BTG1, CHMP4C, SOX4, TRIM22, DACH1, PYHIN1, FASLG, SHROOM3, IL2RA, SORBS1, PTPN6, TP53, NOX4, TNFRSF9, TP53BP2, KLF5, LPP, F11R, NOTCH3, PROM1, OSM
